Organism: Homo sapiens

Regulation collected from pathway and interaction resources:
1. Signalling regulators without a cited paper, each activates [this gene product]: GAST [Wang]

Intercellular roles and location: extracellular, intracellular, receptor, secreted

Target: LIPF
Identifier: P07098
Protein name: Gastric triacylglycerol lipase